Reaction catalysed:
- 6-amino-6-deoxyfutalosine + H2O + H(+) = futalosine + NH4(+)
Rhea reactions: 6-amino-6-deoxyfutalosine + H2O + H(+) = futalosine + NH4(+) (RHEA:40075)
Cofactors recorded on its proteins: Zn(2+) (4), a divalent metal cation (1)
Pathways recorded on its proteins:
- Quinol/quinone metabolism; menaquinone biosynthesis (5)

Swiss-Prot proteins (5 in 5 organisms):
- Acidothermus cellulolyticus (strain ATCC 43068 / DSM 8971 / 11B): Acel_0264 (A0LRH8)
- Deinococcus radiodurans (strain ATCC 13939 / DSM 20539 / JCM 16871 / CCUG 27074 / LMG 4051 / NBRC 15346 / NCIMB 9279 / VKM B-1422 / R1): DR_0824 (Q9RW45)
- Nitratiruptor sp. (strain SB155-2): NIS_0429 (A6Q234)
- Streptomyces avermitilis (strain ATCC 31267 / DSM 46492 / JCM 5070 / NBRC 14893 / NCIMB 12804 / NRRL 8165 / MA-4680): add2 (Q82K09)
- Streptomyces coelicolor (strain ATCC BAA-471 / A3(2) / M145): SCO5662 (O86737)

This is EC 3.5.4.40, aminodeoxyfutalosine deaminase.
Other names: AFL deaminase; aminofutalosine deaminase
Class: Hydrolases (EC 3.-.-.-) > Acting on carbon-nitrogen bonds, other than peptide bonds (EC 3.5.-.-) > In cyclic amidines (EC 3.5.4.-)
Comments:
- The enzyme, found in several bacterial species, is part of the futalosine pathway for menaquinone biosynthesis.
